RHEA:37263: L-alanyl-L-aspartate(out) + ATP + H2O = L-alanyl-L-aspartate(in) + ADP + phosphate + H(+)

Participants:
- L-alanyl-L-aspartate [Ala-Asp(1−)] (outside): CHEBI:74363; formula C7H11N2O5, charge -1; SMILES C[C@H]([NH3+])C(=O)N[C@@H](CC(=O)[O-])C(=O)[O-]
- ATP [ATP(4−)]: CHEBI:30616; formula C10H12N5O13P3, charge -4; SMILES Nc1ncnc2c1ncn2[C@@H]1O[C@H](COP(=O)([O-])OP(=O)([O-])OP(=O)([O-])[O-])[C@@H](O)[C@H]1O
- H2O [water]: CHEBI:15377; formula H2O, charge 0; SMILES O
- L-alanyl-L-aspartate [Ala-Asp(1−)] (inside): CHEBI:74363; formula C7H11N2O5, charge -1; SMILES C[C@H]([NH3+])C(=O)N[C@@H](CC(=O)[O-])C(=O)[O-]
- ADP [ADP(3−)]: CHEBI:456216; formula C10H12N5O10P2, charge -3; SMILES Nc1ncnc2c1ncn2[C@@H]1O[C@H](COP(=O)([O-])OP(=O)([O-])[O-])[C@@H](O)[C@H]1O
- phosphate [hydrogenphosphate]: CHEBI:43474; formula HO4P, charge -2; SMILES O=P([O-])([O-])O
- H(+) [hydron]: CHEBI:15378; formula H, charge 1; SMILES [H+]
Reaction SMILES (left to right): C[C@H]([NH3+])C(=O)N[C@@H](CC(=O)[O-])C(=O)[O-].NC1=NC=NC2=C1N=CN2[C@@H]1O[C@H](COP(=O)([O-])OP(=O)([O-])OP(=O)([O-])[O-])[C@@H](O)[C@H]1O.[H]O[H]>>C[C@H]([NH3+])C(=O)N[C@@H](CC(=O)[O-])C(=O)[O-].NC1=NC=NC2=C1N=CN2[C@@H]1O[C@H](COP(=O)([O-])OP(=O)([O-])[O-])[C@@H](O)[C@H]1O.O=P([O-])([O-])O.[H+]
Status: approved, transport across a membrane, chemically balanced.

Literature: PMID:18667554
